Module: Lysine biosynthesis, DAP dehydrogenase pathway, aspartate => lysine
KEGG module M00526
Class: Pathway modules > Amino acid metabolism > Lysine metabolism

[Reaction steps]
1) L-Aspartate => 4-Phospho-L-aspartate. ATP + L-Aspartate <=> ADP + 4-Phospho-L-aspartate (R00480, EC 2.7.2.4); catalysed by aspartate kinase (lysC, K00928), bifunctional aspartokinase / homoserine dehydrogenase 1 (thrA, K12524), bifunctional aspartokinase / homoserine dehydrogenase 2 (metL, K12525), bifunctional diaminopimelate decarboxylase / aspartate kinase (lysAC, K12526). Genes: budding yeast HOM3; Arabidopsis AK3, AK-LYS1, CARAB-AK-LYS, AK-HSDH_I, AK-HSDH_II; E. coli lysC, thrA, metL.
2) 4-Phospho-L-aspartate => L-Aspartate 4-semialdehyde. L-Aspartate 4-semialdehyde + Orthophosphate + NADP+ <=> 4-Phospho-L-aspartate + NADPH + H+ (R02291, EC 1.2.1.11); catalysed by aspartate-semialdehyde dehydrogenase (asd, K00133). Genes: budding yeast HOM2; Arabidopsis AT1G14810; E. coli asd.
3) L-Aspartate 4-semialdehyde => (2S,4S)-4-Hydroxy-2,3,4,5-tetrahydrodipicolinate. L-Aspartate 4-semialdehyde + Pyruvate <=> (2S,4S)-4-Hydroxy-2,3,4,5-tetrahydrodipicolinate + H2O (R10147, EC 4.3.3.7); catalysed by 4-hydroxy-tetrahydrodipicolinate synthase (dapA, K01714). Genes: Arabidopsis DHDPS2, DHDPS1; E. coli dapA.
4) (2S,4S)-4-Hydroxy-2,3,4,5-tetrahydrodipicolinate => 2,3,4,5-Tetrahydrodipicolinate. 2,3,4,5-Tetrahydrodipicolinate + NAD+ + H2O <=> (2S,4S)-4-Hydroxy-2,3,4,5-tetrahydrodipicolinate + NADH + H+ (R04198, EC 1.17.1.8); catalysed by 4-hydroxy-tetrahydrodipicolinate reductase (dapB, K00215). Genes: Arabidopsis AT2G44040, AT3G59890; E. coli dapB. Alternatively: 2,3,4,5-Tetrahydrodipicolinate + NADP+ + H2O <=> (2S,4S)-4-Hydroxy-2,3,4,5-tetrahydrodipicolinate + NADPH + H+ (R04199, EC 1.17.1.8); catalysed by 4-hydroxy-tetrahydrodipicolinate reductase (dapB, K00215). Genes: Arabidopsis AT2G44040, AT3G59890; E. coli dapB.
5) 2,3,4,5-Tetrahydrodipicolinate => L-2-Amino-6-oxoheptanedioate. L-2-Amino-6-oxoheptanedioate <=> 2,3,4,5-Tetrahydrodipicolinate + H2O (R04336).
6) L-2-Amino-6-oxoheptanedioate => meso-2,6-Diaminoheptanedioate. meso-2,6-Diaminoheptanedioate + NADP+ + H2O <=> L-2-Amino-6-oxoheptanedioate + Ammonia + NADPH + H+ (R02755, EC 1.4.1.16); catalysed by diaminopimelate dehydrogenase (dapdh, K03340).
7) meso-2,6-Diaminoheptanedioate => L-Lysine. meso-2,6-Diaminoheptanedioate <=> L-Lysine + CO2 (R00451, EC 4.1.1.20); catalysed by diaminopimelate decarboxylase (lysA, K01586), bifunctional diaminopimelate decarboxylase / aspartate kinase (lysAC, K12526). Genes: Arabidopsis AT3G14390, AT5G11880; E. coli lysA.

[Required orthologs, block by block]
1) aspartate kinase (lysC, K00928) or bifunctional aspartokinase / homoserine dehydrogenase 1 (thrA, K12524) or bifunctional aspartokinase / homoserine dehydrogenase 2 (metL, K12525) or bifunctional diaminopimelate decarboxylase / aspartate kinase (lysAC, K12526)
2) aspartate-semialdehyde dehydrogenase (asd, K00133)
3) 4-hydroxy-tetrahydrodipicolinate synthase (dapA, K01714)
4) 4-hydroxy-tetrahydrodipicolinate reductase (dapB, K00215)
5) diaminopimelate dehydrogenase (dapdh, K03340)
6) diaminopimelate decarboxylase (lysA, K01586) or bifunctional diaminopimelate decarboxylase / aspartate kinase (lysAC, K12526)

[Logical definition]
(K00928,K12524,K12525,K12526) K00133 K01714 K00215 K03340 (K01586,K12526)

[Organisms with the complete set]
- 651 genomes: Bacteria 648, Archaea 3
- Including Proteus mirabilis HI4320, Proteus mirabilis BB2000, Proteus mirabilis CYPV1, Proteus vulgaris, Proteus hauseri, Proteus sp. CD3

[Pathways]
- Lysine biosynthesis (map00300)
- Metabolic pathways (map01100)
- Biosynthesis of amino acids (map01230)
